2-keto-3-deoxy-D-arabinonate dehydratase (PA2216)

Organism: Pseudomonas aeruginosa PAO1
Location: Cytoplasmic
General function: metabolic process
Specific function: catalytic activity

Reactions:
2-dehydro-3-deoxy-L-arabinonate => 2,5-dioxopentanoate + H2O

Gene Ontology:
Function: catalytic activity
Process: metabolic process